# MICA
Organism: Homo sapiens
Protein name: MHC class I polypeptide-related sequence A

Receptors in cell-cell communication lists:
KLRK1 (NKG2-D type II integral membrane protein): listed by CellTalkDB, Cellinker (via LIANA), ConnectomeDB2025, ICELLNET (via LIANA), LRdb, NicheNet v2, connectomeDB2020; plasma membrane; secreted ligand; PMID 11491531, 26041808, 10426993
HCST+KLRK1: listed by CellPhoneDB (via LIANA), LIANA consensus, OmniPath ligrecextra; PMID 10426994, 10426993, 10894171
KLRK1+HCST: listed by CellChatDB v2, CellPhoneDB v5, ICELLNET v2; MHC-I signalling; cell-cell contact; ligand-receptor; HLA recognition; PMID 10894171, 24223577, 10426993, 10426994
HCST (Hematopoietic cell signal transducer): listed by Cellinker (via LIANA), NicheNet v2
PCDHAC1 (Protocadherin alpha-C1): listed by NicheNet v2